Organism: Shewanella baltica (strain OS185)

Member: D-alanine--D-alanine ligase, gene ddl (Shew185_2043), UniProt A6WMZ6, EC 6.3.2.4
  2 D-alanine + ATP = D-alanyl-D-alanine + ADP + phosphate + H(+) [RHEA:11224]
  Cofactors: Mg(2+), Mn(2+)
  Location: Cytoplasm
  Function: Cell wall formation.
  Evidence for the pathway: by sequence model
Member: Phospho-N-acetylmuramoyl-pentapeptide-transferase, gene mraY (Shew185_0398), UniProt A6WIC8, EC 2.7.8.13
  UDP-N-acetyl-alpha-D-muramoyl-L-alanyl-gamma-D-glutamyl-meso-2,6-diaminopimeloyl-D-alanyl-D-alanine + di-trans,octa-cis-undecaprenyl phosphate = di-trans,octa-cis-undecaprenyl diphospho-N-acetyl-alpha-D-muramoyl-L-alanyl-D-glutamyl-meso-2,6-diaminopimeloyl-D-alanyl-D-alanine + UMP [RHEA:28386]
  Cofactors: Mg(2+)
  Location: Cell inner membrane; Multi-pass membrane protein
  Evidence for the pathway: by sequence model
Member: UDP-N-acetylglucosamine 1-carboxyvinyltransferase, gene murA (Shew185_0698), UniProt A6WJ66, EC 2.5.1.7
  phosphoenolpyruvate + UDP-N-acetyl-alpha-D-glucosamine = UDP-N-acetyl-3-O-(1-carboxyvinyl)-alpha-D-glucosamine + phosphate [RHEA:18681]
  Location: Cytoplasm
  Evidence for the pathway: by sequence model
Member: UDP-N-acetylmuramate--L-alanine ligase, gene murC (Shew185_0402), UniProt A6WID2, EC 6.3.2.8
  UDP-N-acetyl-alpha-D-muramate + L-alanine + ATP = UDP-N-acetyl-alpha-D-muramoyl-L-alanine + ADP + phosphate + H(+) [RHEA:23372]
  Location: Cytoplasm
  Function: Cell wall formation.
  Evidence for the pathway: by sequence model
Member: UDP-N-acetylglucosamine--N-acetylmuramyl-(pentapeptide) pyrophosphoryl-undecaprenol N-acetylglucosamine transferase, gene murG (Shew185_0401), UniProt A6WID1, EC 2.4.1.227
  di-trans,octa-cis-undecaprenyl diphospho-N-acetyl-alpha-D-muramoyl-L-alanyl-D-glutamyl-meso-2,6-diaminopimeloyl-D-alanyl-D-alanine + UDP-N-acetyl-alpha-D-glucosamine = di-trans,octa-cis-undecaprenyl diphospho-[N-acetyl-alpha-D-glucosaminyl-(1->4)]-N-acetyl-alpha-D-muramoyl-L-alanyl-D-glutamyl-meso-2,6-diaminopimeloyl-D-alanyl-D-alanine + UDP + H(+) [RHEA:31227]
  Location: Cell inner membrane; Peripheral membrane protein; Cytoplasmic side
  Function: Cell wall formation. Catalyzes the transfer of a GlcNAc subunit on undecaprenyl-pyrophosphoryl-MurNAc-pentapeptide (lipid intermediate I) to form undecaprenyl-pyrophosphoryl-MurNAc-(pentapeptide)GlcNAc (lipid intermediate II).
  Evidence for the pathway: by sequence model
Member: Glutamate racemase, gene murI (Shew185_0177), UniProt A6WHQ9, EC 5.1.1.3
  L-glutamate = D-glutamate [RHEA:12813]
  Function: Provides the (R)-glutamate required for cell wall biosynthesis.
  Evidence for the pathway: by sequence model

Pathway: peptidoglycan biosynthesis (cell wall biogenesis) in Shewanella baltica (strain OS185).
